Pathway: (S)-allantoin degradation
Organism: Salmonella enteritidis

Class: Nitrogen metabolism

Member: Ureidoglycolate lyase, gene allA, UniProt Q9S4Y6, EC 4.3.2.3
  (S)-ureidoglycolate = urea + glyoxylate [RHEA:11304]
  Cofactors: Ni(2+)
  Evidence for the pathway: by sequence model
